A mathematical model (Drosophila)

Compartments: nuclei (size 1) GO:0005634; cytoplasm (size 1) GO:0005737

Species
- MPFc: in cytoplasm; initial 1; UniProt P23572 Cdk1; UniProt P20439 CycB; GO:0031387
- preMPFc: in cytoplasm; initial 0; GO:0031387
- StgPc: in cytoplasm; initial 0.8; UniProt P20483 stg
- Wee1c: in cytoplasm; initial 0; UniProt P54350 Wee1; UniProt P30291 WEE1
- Wee1Pc: in cytoplasm; initial 0.8; fixed; UniProt P54350 Wee1; UniProt P30291 WEE1. Wee1Pc has been defined as boundarycondition, only change with the assignment rule.
- Stgm: in cytoplasm; initial 1; CHEBI:33699
- Xp: in cytoplasm; initial 0
- Stgc: in cytoplasm; initial 0; UniProt P20483 stg
- Xm: in cytoplasm; initial 0; CHEBI:33699
- MPFn: in nuclei; initial 0; UniProt P20439 CycB; UniProt P23572 Cdk1; GO:0031387
- preMPFn: in nuclei; initial 0; GO:0031387
- Wee1Pn: in nuclei; initial 0; UniProt P54350 Wee1; UniProt P30291 WEE1
- Wee1n: in nuclei; initial 0; UniProt P54350 Wee1; UniProt P30291 WEE1
- StgPn: in nuclei; initial 0; UniProt P20483 stg; InterPro IPR000751
- Stgn: in nuclei; initial 0; UniProt P20483 stg; InterPro IPR000751
- FZYa: in nuclei; initial 0; UniProt Q24044; InterPro IPR000002
- IEa_1: in nuclei; initial 0
- N: in nuclei; initial 1

Reactions
1. Synthesis of MPFc: (nothing) => MPFc
   rate = ksc * cytoplasm
   GO:0006461
2. Activation of MPFc: preMPFc => MPFc
   modifier: StgPc (raises the rate)
   rate = cytoplasm * (kstgp + kstg * StgPc) * preMPFc
   GO:0043085
3. Inactivation of MPFc: MPFc => preMPFc
   modifier: Wee1c (raises the rate)
   rate = cytoplasm * (kweep + kwee * Wee1c) * MPFc
   GO:0043086
4. Degradation of cyclin: preMPFc => (nothing)
   rate = cytoplasm * kdc * preMPFc
   GO:0030163
5. degradation of cyclin: MPFc => (nothing)
   rate = cytoplasm * kdc * MPFc
   GO:0030163
6. Inactivation of Wee1c: Wee1c => Wee1Pc
   modifier: MPFc (raises the rate)
   rate = cytoplasm * (kiweep + kiwee * MPFc) * Wee1c / (Jiwee + Wee1c)
   GO:0043086
7. Activation of Wee1c: Wee1Pc => Wee1c
   modifier: Wee1Pc
   rate = cytoplasm * kawee * Wee1Pc / (Jawee + Wee1Pc)
   GO:0043085
8. mRNA of Stg: Stgm => (nothing)
   modifier: Xp (raises the rate)
   rate = nuclei * (kdmp * Stgm / (Jm + Stgm) + kdm * Xp * Stgm)
   GO:0006402
9. Synthesis of Stg: (nothing) => Stgc
   modifier: Stgm
   rate = cytoplasm * ksstg * Stgm
   GO:0006412
10. activation of Stgc: Stgc => StgPc
   modifier: MPFc (raises the rate)
   rate = cytoplasm * (kastgp + kastg * MPFc) * Stgc / (Jastg + Stgc)
   GO:0043085
11. inactivation of Stgc: StgPc => Stgc
   rate = cytoplasm * kistg * StgPc / (Jistg + StgPc)
   GO:0043086
12. degradation of Stgc: Stgc => (nothing)
   rate = cytoplasm * kdstg * Stgc
   GO:0030163
13. degradation of active Stgc: StgPc => (nothing)
   rate = cytoplasm * kdstg * StgPc
   GO:0030163
14. export of MPF from cytoplasm: MPFc => (nothing)
   modifier: N (raises the rate)
   rate = cytoplasm * kt * MPFc * E_1 * N / (1 - N * E_1)
   GO:0000060
15. import of MPF into cytoplasm: (nothing) => MPFc
   modifiers: N, MPFn
   rate = nuclei * kout_1 * MPFn * E_1 * N / (1 - N * E_1)
   GO:0006611
16. import of MPF into nucleus: (nothing) => MPFn
   modifier: MPFc (raises the rate)
   rate = cytoplasm * kt * MPFc
   GO:0000060
17. export of MPF from nucleus: MPFn => (nothing)
   rate = nuclei * kout_1 * MPFn
   GO:0006611
18. import of preMPF into cytoplasm: (nothing) => preMPFc
   modifiers: preMPFn, N
   rate = nuclei * kout_1 * preMPFn * N * E_1 / (1 - N * E_1)
   GO:0006611
19. export of preMPF from cytoplasm: preMPFc => (nothing)
   modifier: N (raises the rate)
   rate = cytoplasm * kt * preMPFc * E_1 * N / (1 - N * E_1)
   GO:0000060
20. import of preMPF into nucleus: (nothing) => preMPFn
   modifier: preMPFc (raises the rate)
   rate = cytoplasm * kt * preMPFc
   GO:0000060
21. export of preMPFn from nucleus: preMPFn => (nothing)
   rate = nuclei * kout_1 * preMPFn
   GO:0006611
22. export of Wee1P from nucleus: Wee1Pn => (nothing)
   rate = nuclei * koutw_1 * Wee1Pn
   GO:0006611
23. import of  Wee1P into cytoplasm: (nothing) => Wee1Pc
   modifiers: Wee1Pn (raises the rate), N (raises the rate)
   rate = nuclei * koutw_1 * Wee1Pn * N * E_1 / (1 - N * E_1)
   GO:0006611
24. export of Wee1P from cytoplasm: Wee1Pc => (nothing)
   modifier: N
   rate = cytoplasm * kinw_1 * Wee1Pc * E_1 * N / (1 - N * E_1)
   GO:0000060
25. import of Wee1P into nucleus: (nothing) => Wee1Pn
   modifier: Wee1Pc (raises the rate)
   rate = cytoplasm * kinw_1 * Wee1Pc
   GO:0000060
26. export of Wee1 from nucleus: Wee1n => (nothing)
   rate = nuclei * koutw_1 * Wee1n
   GO:0006611
27. import of Wee1 into cytoplasm: (nothing) => Wee1c
   modifiers: Wee1n (raises the rate), N (raises the rate)
   rate = nuclei * koutw_1 * Wee1n * N * E_1 / (1 - N * E_1)
   GO:0006611
28. export of Wee1c from cytoplasm: Wee1c => (nothing)
   modifier: N (raises the rate)
   rate = cytoplasm * kinw_1 * Wee1c * E_1 * N / (1 - N * E_1)
   GO:0000060
29. import of Wee1 into nucleus: (nothing) => Wee1n
   modifier: Wee1c (raises the rate)
   rate = cytoplasm * kinw_1 * Wee1c
   GO:0000060
30. export of StgP from nucleus: StgPn => (nothing)
   rate = nuclei * kouts_1 * StgPn
   GO:0006611
31. import of StgP into cytoplasm: (nothing) => StgPc
   modifiers: StgPn (raises the rate), N (raises the rate)
   rate = nuclei * kouts_1 * StgPn * E_1 * N / (1 - N * E_1)
   GO:0006611
32. export of StgP from cytoplasm: StgPc => (nothing)
   modifier: N (raises the rate)
   rate = cytoplasm * kins_1 * StgPc * E_1 * N / (1 - N * E_1)
   GO:0000060
33. import of StgP into nucleus: (nothing) => StgPn
   modifier: StgPc (raises the rate)
   rate = cytoplasm * kins_1 * StgPc
   GO:0000060
34. export of Stg from nucleus: Stgn => (nothing)
   rate = nuclei * kouts_1 * Stgn
   GO:0006611
35. import of Stg into cytoplasm: (nothing) => Stgc
   modifiers: Stgn (raises the rate), N (raises the rate)
   rate = nuclei * kouts_1 * Stgn * E_1 * N / (1 - N * E_1)
   GO:0006611
36. export of Stg from cytoplasm: Stgc => (nothing)
   modifier: N (raises the rate)
   rate = cytoplasm * kins_1 * Stgc * E_1 * N / (1 - N * E_1)
   GO:0000060
37. import of Stg into nucleus: (nothing) => Stgn
   modifier: Stgc (raises the rate)
   rate = cytoplasm * kins_1 * Stgc
   GO:0000060
38. activation of MPFn: preMPFn => MPFn
   modifier: StgPn (raises the rate)
   rate = nuclei * (kstgp + kstg * StgPn) * preMPFn
   GO:0043085
39. inactivation of MPFn: MPFn => preMPFn
   modifier: Wee1n (raises the rate)
   rate = nuclei * (kweep + kwee * Wee1n) * MPFn
   GO:0043086
40. degradation of preMPFn: preMPFn => (nothing)
   modifier: FZYa (raises the rate)
   rate = nuclei * (kdnp + kdn * FZYa) * preMPFn
   GO:0030163
41. degradation of MPFn: MPFn => (nothing)
   modifier: FZYa (raises the rate)
   rate = nuclei * (kdnp + kdn * FZYa) * MPFn
   GO:0030163
42. activation of intermediary enzyme: IEa_1 => (nothing)
   rate = nuclei * kiie * IEa_1 / (Jiie + IEa_1)
   GO:0043085
43. inactivation of intermediary enzyme: (nothing) => IEa_1
   modifier: MPFn
   rate = nuclei * kaie * (1 - IEa_1) * MPFn / (Jaie + 1 - IEa_1)
   GO:0043086
44. activation of FZY: (nothing) => FZYa
   modifier: IEa_1
   rate = nuclei * kafzy * IEa_1 * (1 - FZYa) / (Jafzy + 1 - FZYa)
   GO:0043085
45. inactivation of FZY: FZYa => (nothing)
   rate = nuclei * kifzy * FZYa / (Jifzy + FZYa)
   GO:0043086
46. inactivation of Wee1n: Wee1n => Wee1Pn
   modifier: MPFn (raises the rate)
   rate = nuclei * (kiweep + kiwee * MPFn) * Wee1n / (Jiwee + Wee1n)
   GO:0043086
47. activation of Wee1n: Wee1Pn => Wee1n
   rate = nuclei * kawee * Wee1Pn / (Jawee + Wee1Pn)
   GO:0043085
48. activation of StgPn: Stgn => StgPn
   modifier: MPFn (raises the rate)
   rate = nuclei * (kastgp + kastg * MPFn) * Stgn / (Jastg + Stgn)
   GO:0043085
49. inactivation of StgPn: StgPn => Stgn
   rate = nuclei * kistg * StgPn / (Jistg + StgPn)
   GO:0043086
50. degradation of Stgn: Stgn => (nothing)
   rate = nuclei * kdstg * Stgn
   GO:0030163
51. degradation of StgPn: StgPn => (nothing)
   rate = nuclei * kdstg * StgPn
   GO:0030163
52. Nuclei: (nothing) => N
   rate = 0
53. Zygotic mRNA: (nothing) => Xm
   modifier: N (raises the rate)
   rate = nuclei * ksxm_1 * N
   GO:0009299
54. Zygotic proteins: (nothing) => Xp
   modifier: Xm (raises the rate)
   rate = cytoplasm * ksxp_1 * Xm
   GO:0006412

Rules and equations
- CycBT = (1 - N * E_1) * (MPFc + preMPFc) + N * E_1 * (MPFn + preMPFn)
- StgPT = (1 - N * E_1) * StgPc + N * E_1 * StgPn
- Wee1Pc = (Wee1T - N * E_1 * (Wee1n + Wee1Pn)) / (1 - N * E_1) - Wee1c

Parameters
ksc = 0.01; kdc (kdcp) = 0.01; kdnp = 0.01; kdn (kdnpp) = 1.5; kaie = 1; kiie = 0.4; kafzy = 1; kifzy = 0.2; kweep = 0.005; kwee (kweepp) = 1; kstgp = 0.2; kstg (kstgpp) = 2
ksstg = 0; kdstg = 0; kastgp = 0; kastg (kastgpp) = 1; kistg = 0.3; kawee = 0.3; kiweep = 0.01; kiwee (kiweepp) = 1; kt (kin) = 0.15; Jaie = 0.01; Jiie = 0.01; Jafzy = 0.01
Jifzy = 0.01; Jastg = 0.05; Jistg = 0.05; Jawee = 0.05; Jiwee = 0.05; Jm = 0.05; kdmp = 0.002; kdm (kdmpp) = 0.2; koutw_1 (koutw) = 0.01; kinw_1 (kinw) = 0.04; kouts_1 (kouts) = 0.02; kins_1 (kins) = 0.08
kez_1 (kez) = 0.5; factor_1 (factor) = 1.95; E_1 (E) = 7e-05; ksxp_1 (ksxp) = 0.001; ksxm_1 (ksxm) = 0.0005; kout_1 (kout) = 0; StringT = 0.8; Wee1T = 0.8

Events
- : when FZYa >= kez_1, set N = factor_1 * N, MPFn = MPFn / 1.95, preMPFn = preMPFn / 1.95, Wee1n = Wee1n / 1.95, Wee1Pn = Wee1Pn / 1.95, Wee1c = Wee1c * (1 - N * E_1) / (1 - 1.95 * N * E_1), Stgn = Stgn / 1.95, StgPc = StgPc * (1 - N * E_1) / (1 - 1.95 * N * E_1), Stgc = Stgc * (1 - N * E_1) / (1 - 1.95 * N * E_1), StgPn = StgPn / 1.95, MPFc = MPFc * (1 - N * E_1) / (1 - 1.95 * N * E_1)

This is Calzone2007_CellCycle (BioModels BIOMD0000000144).

Organism: Drosophila
Publication: PMID 17667953
Annotated as: GO:0000278, GO:0051783

This is the Dynamical model of nuclear division cycles during early embryogenesis of Drosophila, without StringT regulation. so ksstg=kdstg=0. Figure1B has been simulated by MathSBML. Curator changed model from only one compartment into two compartments according to the paper. Detail explaination of the models are in the supplement information of the paper.The author didn't specify which compartment Xm, Stgm, Xp are located, we assume that they locate in cytoplasm.
Some of the parameter values for the equations are dimensionless parameters.